MNXR171315: reaction in the MetaNetX namespace

Reaction: 2',3'-cGAMP + H2O = H(+) + Gp(2'-5')Ap(3')
Mass and charge balanced.
Compounds:
- 2',3'-cGAMP (MNXM1100360; chebi:143093), C20H22N10O13P2, charge -2, SMILES NC1=NC2=C(N=CN2[C@@H]2O[C@@H]3COP(=O)([O-])O[C@H]4[C@@H](O)[C@H](N5C=NC6=C(N)N=CN=C65)O[C@@H]4COP(=O)([O-])O[C@@H]2[C@@H]3O)C(=O)N1
- H2O (WATER; mnx:WATER), H2O, charge 0, SMILES [H]O[H]
- H(+) (MNXM1; mnx:PROTON), H, charge 1, SMILES [H+]
- Gp(2'-5')Ap(3') (MNXM746959; chebi:143098), C20H23N10O14P2, charge -3, SMILES NC1=NC2=C(N=CN2[C@@H]2O[C@H](CO)[C@@H](O)[C@H]2OP(=O)([O-])OC[C@H]2O[C@@H](N3C=NC4=C(N)N=CN=C43)[C@H](O)[C@@H]2OP(=O)([O-])[O-])C(=O)N1

The same reaction in each source database:
- Rhea 59472: 2',3'-cGAMP + H2O = Gp(2'-5')Ap(3') + H(+)
